Possible Homo sapiens genes, matched automatically to the figure's text: XS, ELL, PRNP, TP53, NGDN
Possible Mus musculus genes, matched automatically to the figure's text: Ell, El1, Prnp, sc, Ngdn

Caption: Display of genes with high expression in IVF embryos. Data modelling of genes with high expression in IVF embryos compared to cloned embryos. The top networks in the pathway include cellular growth and proliferation, embryonic development, cellular assembly and organization, cellular death and response to stress and cancer.
Paper: Transcriptional reprogramming of gene expression in bovine somatic cell chromatin transfer embryos. Nelida Rodriguez-Osorio, et al. BMC Genomics. 2009;10:190-190. PMC2695822, F9
Pathway figure: Display of genes with high expression in IVF embryos
